MNXR147779: 2-acyl-sn-glycero-3-phosphocholine acylhydrolase

Reaction: 2-Acyl-sn-glycero-3-phosphocholine + H2O = sn-glycerol 3-phosphocholine + Fatty acid
Not balanced or not checked.
EC numbers: 3.1.1.5 (lysophospholipase)

The same reaction in each source database:
- KEGG R02747 (2-acyl-sn-glycero-3-phosphocholine acylhydrolase): 2-Acyl-sn-glycero-3-phosphocholine + H2O <=> sn-Glycero-3-phosphocholine + Fatty acid
